Curated chemical-gene interactions, Comparative Toxicogenomics Database
Organism: organism not stated

The compound results in decreased activity of protein:
- AKR1C1, AKR1C2, AKR1C3 (PMID 37666442)

Interactions in context:
- the compound inhibits the reaction [SNCA protein binds to SNCA protein] (PMID 18164319)

Effects on cell and tissue processes:
- the compound inhibits the reaction [KNG1 protein results in increased renal sodium excretion], in Kidney (PMID 474758)
- the compound inhibits the reaction [AGT protein results in increased vasoconstriction], in Renal Artery (PMID 16954818)
- the compound inhibits the reaction [AGT protein results in increased vasoconstriction], in Femoral Artery (PMID 16954818)
- the compound inhibits the reaction [AGT protein results in increased vasoconstriction], in Aorta (PMID 16954818)
- the compound inhibits the reaction [AGT protein results in increased vasoconstriction], in Carotid Arteries (PMID 16954818)

Compound: Meclofenamic Acid (MeSH D008469)
